EC 5.5.1.4: inositol-3-phosphate synthase (BRENDA) (part 3 of 5)
Reaction: D-glucose 6-phosphate = 1D-myo-inositol 3-phosphate

Protein in Vigna radiata: studied in [RayChaudhuri 1997, Majumder 1997, Abid 2009]; MIPS (A8WEL5) (variant KPS1) [Wongkaew 2009]
Natural substrates and products in Vigna radiata: D-Glucose 6-phosphate -> ? (the enzyme catalyzes the first committed step in the production of all inositol containing compounds, including phospholipids) [Majumder 1997]
Substrates and products in Vigna radiata: D-Glucose 6-phosphate -> L-myo-Inositol 1-phosphate (absolute specificity for) [RayChaudhuri 1997]; D-Glucose 6-phosphate -> L-myo-Inositol 1-phosphate [Majumder 1997, Abid 2009]; D-glucose 6-phosphate -> D-myo-inositol 3-phosphate [Wongkaew 2009]
Cofactors in Vigna radiata: NAD+ [Abid 2009, Wongkaew 2009]
Activators (+) in Vigna radiata: NH4+ (10-14 mM NH4Cl, 5fold stimulation. Other NH4+ salts are strong inhibitors) [RayChaudhuri 1997]
Inhibitors (-) in Vigna radiata: (NH4)2SO4 [RayChaudhuri 1997]; Cu2+ (CuCl2) [RayChaudhuri 1997]; D-fructose 6-phosphate [RayChaudhuri 1997]; D-galactose 6-phosphate [RayChaudhuri 1997]; FeCl2 [RayChaudhuri 1997]; glucitol 6-phosphate [RayChaudhuri 1997]; Inositol (4 mM) [RayChaudhuri 1997]; K+ (concentration-dependent inhibition up to 5 mM) [RayChaudhuri 1997]; Li+ (LiCl) [RayChaudhuri 1997]; mannitol (4 mM) [RayChaudhuri 1997]; Na+ (1 mM and above; chloroplastic enzyme) [RayChaudhuri 1997]; NH4HCO3 [RayChaudhuri 1997]; PbCl2 [RayChaudhuri 1997]; sorbitol (4 mM) [RayChaudhuri 1997]; Zn2+ (ZnCl2) [RayChaudhuri 1997]
KM in Vigna radiata: 0.26 mM for D-glucose 6-phosphate (NAD+, chloroplastic enzyme) [RayChaudhuri 1997]; 2.85 mM for glucose 6-phosphate (chloroplastic enzyme) [RayChaudhuri 1997]
Function in Vigna radiata: physiological function (MIPS is a pivotal biosynthetic enzyme in the myo-inositol pathway, including the synthesis of phytic acid) [Abid 2009]
Localisation in Vigna radiata: chloroplast [RayChaudhuri 1997, Majumder 1997]; cytosol [RayChaudhuri 1997, Majumder 1997, Abid 2009]
Source tissue in Vigna radiata: leaf [RayChaudhuri 1997, Abid 2009]; cotyledon [Abid 2009]; embryo [Abid 2009]; root [Abid 2009]; leaf (lower levels of expression in young leaves) [Wongkaew 2009]; root (strong expression) [Wongkaew 2009]; seed (strong expression in developing seeds during embryogenesis) [Wongkaew 2009]; stem (strong expression) [Wongkaew 2009]
Subunits in Vigna radiata: tetramer [RayChaudhuri 1997]; tetramer (4 * 58000) [Majumder 1997]
Molecular weight in Vigna radiata: 266000 Da (chloroplastic enzyme, gel filtration) [RayChaudhuri 1997, Majumder 1997]; 58000 Da (4 * 58000) [Majumder 1997]; 56500 Da (calculated from amino acid sequence) [Wongkaew 2009]
pH optimum in Vigna radiata: 7.2 (chloroplastic enzyme) [RayChaudhuri 1997, Majumder 1997]
Temperature optimum in Vigna radiata: 35-37 °C [RayChaudhuri 1997]
Names used in Vigna radiata: MIPS [Abid 2009]; myo-inositol phosphate synthase [Abid 2009]; D-myo-inositol-3-phosphate synthase [Wongkaew 2009]; MIPS1 [Wongkaew 2009]

Protein in Bos taurus: studied in [Sherman 1969, Mauck 1980, Sherman 1981, Wong 1982, Wong 1985, Majumder 1997, Loewus 1980b]
Reaction and mechanism in Bos taurus: D-glucose 6-phosphate = 1D-myo-inositol 3-phosphate (mechanism, the phosphate-bearing carbon-atom in D-glucose 6-phosphate is the same atom which bears the phosphate in L-myo-inositol-1-phosphate) [Sherman 1969]; D-glucose 6-phosphate = 1D-myo-inositol 3-phosphate (it is possible that the enzyme has an aldol step in the enzymatic pathway which is of neither classical aldolase type) [Sherman 1981]; D-glucose 6-phosphate = 1D-myo-inositol 3-phosphate (reaction proceeds with stereospecific loss of the pro-6R and incorporation of the pro-6S hydrogen into the product. The ring closure thus occurs in a retention mode at C-6 of the substrate) [Loewus 1980b]
Natural substrates and products in Bos taurus: D-Glucose 6-phosphate -> ? (the enzyme catalyzes the first committed step in the production of all inositol containing compounds, including phospholipids) [Majumder 1997]
Substrates and products in Bos taurus: D-Glucose 6-phosphate -> L-myo-Inositol 1-phosphate [Sherman 1969, Sherman 1981, Wong 1982, Majumder 1997, Loewus 1980b]; D-Glucose 6-phosphate -> L-myo-Inositol 1-phosphate (no reversibility of the overall reaction is found) [Mauck 1980]; 2-deoxy-D-glucose 6-phosphate -> 5-deoxy-L-myo-inositol 1-phosphate (at 11.5% of the activity relative to D-glucose 6-phosphate) [Wong 1982]; D-2-Deoxy-2-fluoroglucose 6-phosphate -> 5-Deoxy-5-fluoro-myo-inositol 1-phosphate (at 0.2% of the activity relative to D-glucose 6-phosphate) [Wong 1982]; D-Mannose 6-phosphate -> myo-Inositol 1-phosphate (at 11.5% of the activity relative to D-glucose 6-phosphate) [Wong 1982]; 2-deoxy-D-glucose 6-phosphate -> 5-deoxy-L-myo-inositol 1-phosphate [Wong 1985]; D-2-Deoxy-2-fluoroglucose 6-phosphate -> 5-Deoxy-5-fluoro-myo-inositol 1-phosphate [Wong 1985]; D-Glucose 6-phosphate -> L-myo-Inositol 1-phosphate (at least 5-fold preference for the beta-anomer) [Wong 1985]; D-Mannose 6-phosphate -> myo-Inositol 1-phosphate [Wong 1985]
Cofactors in Bos taurus: NAD+ (cofactor, Km: 0.011 mM) [Wong 1982]
Metals and ions in Bos taurus: K+ (50 mM, 2fold stimulation) [Mauck 1980]; K+ (stimulates 2fold and with added K+, 2.5fold) [Wong 1982]
Activators (+) in Bos taurus: ethanol (stimulates) [Mauck 1980]; NH4+ (50 mM, 2fold stimulation) [Mauck 1980]; NH4+ (stimulates) [Wong 1982]
Inhibitors (-) in Bos taurus: Na+ (153 mM, 78% inhibition) [Mauck 1980]; EDTA (no inhibition) [Sherman 1981, Wong 1982]; 2-Deoxy-2-fluoroglucose 6-phosphate [Wong 1982]; 2-deoxy-D-glucose 6-phosphate [Wong 1982]; Cd2+ [Wong 1982]; Cu2+ [Wong 1982]; D-mannose 6-phosphate [Wong 1982]; Na+ [Wong 1982]; Zn2+ [Wong 1982]; 2-Deoxy-2-fluoroglucose 6-phosphate (competitive) [Wong 1985]; 2-deoxy-D-glucose 6-phosphate (competitive) [Wong 1985]; D-Allose 6-phosphate [Wong 1985]; D-glucose 6-phosphate (the beta-anomer is preferred as substrate, the alpha-anomer is an inhibitor) [Wong 1985]; D-mannose 6-phosphate (competitive) [Wong 1985]
KM in Bos taurus: 0.24 mM for D-glucose 6-phosphate (with addition of 5% ethanol plus 50 mM KCl) [Mauck 1980]; 0.9 mM for D-glucose 6-phosphate (with addition of 5% ethanol) [Mauck 1980]; 2.7 mM for D-glucose 6-phosphate [Mauck 1980]
Source tissue in Bos taurus: testis [Sherman 1969, Mauck 1980, Sherman 1981, Wong 1982, Wong 1985, Majumder 1997, Loewus 1980b]
Subunits in Bos taurus: tetramer (4 * 54500) [Majumder 1997]
Molecular weight in Bos taurus: 209000 Da (equilibrium centrifugation) [Mauck 1980, Wong 1982]; 54500 Da (4 * 54500) [Majumder 1997]; 218000 Da (testis) [Majumder 1997]

Protein in Oryza coarctata: PINO1 (Q7XZE6) (Roxb. Tateoka) [Majee 2004]; salt-resistant enzyme, direct correlation between increased sythesis of inositol under salinity stress by the enzyme and salt tolerance [Das-Chatterjee 2006]; PINO1 (Q7XZE6) [Ghosh Dastidar 2006]; INO1-1 (B6V6K8), INO1-2 (B6V6K9) (INO1-1 (B6V6K8): isoform INO1-1; INO1-2 (B6V6K9): isoform INO1-2) [Ray 2010]; studied in [Hazra 2016]
Natural substrates and products in Oryza coarctata: D-Glucose 6-phosphate -> L-myo-Inositol 1-phosphate [Hazra 2016]
Substrates and products in Oryza coarctata: D-glucose 6-phosphate -> 1D-myo-inositol 3-phosphate [Majee 2004, Ghosh Dastidar 2006]; D-Glucose 6-phosphate -> L-myo-Inositol 1-phosphate [Ray 2010]
Cofactors in Oryza coarctata: NAD+ (Km: 0.153 mM for the native enzyme, Km: 0.166 mM, recombinant enzyme) [Majee 2004]; NAD+ (Km value of wild-type 0.166 mM, Km value of mutant lacking amino acids 174-210 0.451 mM) [Ghosh Dastidar 2006]; NAD+ [Ray 2010]; NAD+ (required) [Hazra 2016]
KM in Oryza coarctata: 1.8 mM for D-glucose 6-phosphate (native enzyme) [Majee 2004]; 2.5 mM for D-glucose 6-phosphate (recombinant enzyme) [Majee 2004]; 2.5 mM for D-glucose 6-phosphate (wild-type) [Ghosh Dastidar 2006]; 2.83 mM for D-glucose 6-phosphate (mutant lacking amino acids 174-210) [Ghosh Dastidar 2006]
Localisation in Oryza coarctata: cytosol [Majee 2004, Ray 2010]; chloroplast [Ray 2010]
Source tissue in Oryza coarctata: leaf [Ray 2010]
Variants in Oryza coarctata: functional introgression of enzyme gene confers salt-tolerance to several organisms such as Escherichia coli, Schizosaccharomyces pombe, Oryza sativa and Brassica juncea albeit to varialbe extent. Direct correlation between increased synthesis of inositol under salinity stress by the enzyme and salt tolerance [Das-Chatterjee 2006]; A 37-amino acid stretch between W174 and S210 is the salt-tolerance determinant domain of enzyme. Deletion of this stretch results in loss of salt tolerance, introduction of stretch into Brassica juncea or Oryza sativa enzyme provides salt tolerance properties [Ghosh Dastidar 2006]
Subunits in Oryza coarctata: x * 60000, native and recombinant enzyme, SDS-PAGE [Majee 2004]
Molecular weight in Oryza coarctata: 60000 Da (x * 60000, native and recombinant enzyme, SDS-PAGE) [Majee 2004]; 180000 Da (native and recombinant enzyme, gel filtration) [Majee 2004]; 60000 Da (SDS-PAGE) [Ray 2010]
pH optimum in Oryza coarctata: 7.5 (native enzyme) [Majee 2004]; 8 (recombinant enzyme) [Majee 2004]; 8 [Ghosh Dastidar 2006]
Temperature optimum in Oryza coarctata: 35 °C (native enzyme) [Majee 2004]; 37 °C (recombinant enzyme) [Majee 2004]; 37 °C [Ghosh Dastidar 2006]
Stability in Oryza coarctata: salt-tolerant enzyme [Majee 2004]
Purification in Oryza coarctata: Superose12 gel filtration and DEAE Sephace gel filtration [Ray 2010]
Names used in Oryza coarctata: PINO1 protein [Majee 2004]; PcINO1 [Das-Chatterjee 2006]; INO-1 [Ray 2010]; INO-2 [Ray 2010]; L-myo-inositol 1-phosphate synthase [Ray 2010]; MIPS [Ray 2010, Hazra 2016]; myo-inositol 1-phosphate synthase [Hazra 2016]

Protein in Synechocystis sp.: strain PCC 6803 [Chatterjee 2004]; strain PCC6803, bifunctional inositol-3-phosphate synthase/acetolactate synthase [Chatterjee 2006]
Natural substrates and products in Synechocystis sp.: D-Glucose 6-phosphate -> L-myo-Inositol 1-phosphate (first and rate-limiting step in inositol biosynthesis followed by L-myo-inositol 1-phosphate dephosphorylation catalyzed by a Mg2+-dependent inositol 1-phosphatase, EC 3.1.3.25) [Chatterjee 2004]
Substrates and products in Synechocystis sp.: D-Glucose 6-phosphate -> L-myo-Inositol 1-phosphate [Chatterjee 2004]
Cofactors in Synechocystis sp.: NAD+ (slightly preferred cofactor compared to NADP+) [Chatterjee 2004]; NADP+ (almost equally active as NAD+) [Chatterjee 2004]; NAD+ (Km value 0.285 mM) [Chatterjee 2006]
Metals and ions in Synechocystis sp.: NH4+ [Chatterjee 2004]
KM in Synechocystis sp.: 0.97 mM for D-glucose 6-phosphate (pH 7.5, recombinant refolded enzyme) [Chatterjee 2004]; 1.19 mM for D-glucose 6-phosphate (pH 7.5, native enzyme) [Chatterjee 2004]; 1.67 mM for NAD+ (pH 7.5, recombinant refolded enzyme) [Chatterjee 2004]; 1.95 mM for NAD+ (pH 7.5, native enzyme) [Chatterjee 2004]
Specific activity in Synechocystis sp.: 0.013 µmol/min/mg (purified recombinant refolded enzyme, with cofactor NADP+) [Chatterjee 2004]; 0.015 µmol/min/mg (purified recombinant refolded enzyme, with cofactor NAD+) [Chatterjee 2004]; 0.018 µmol/min/mg (purified native enzyme, with cofactor NADP+) [Chatterjee 2004]; 0.02 µmol/min/mg (purified native enzyme, with cofactor NAD+) [Chatterjee 2004]
Localisation in Synechocystis sp.: soluble [Chatterjee 2006]
Variants in Synechocystis sp.: the enzyme-deficient Saccharomyces cerevisiae ino1 mutant strain FY250 can be functionally complemented by expression of sll1722 [Chatterjee 2004]; enzyme gene can complement inositol auxotroph Saccharomyces cerevisiae strain FY250 and the natural inositol auxotroph Schizosaccharomyces pombe [Chatterjee 2006]
Subunits in Synechocystis sp.: tetramer (x * 50000 + x * 65000, recombinant enzyme form 1, SDS-PAGE) [Chatterjee 2004]; tetramer (x * 50000 + x * 65000, recombinant enzyme form 2, SDS-PAGE) [Chatterjee 2004]; x * 65000, MALDI-TOF, x * 60100, calculated for acetolactate synthase large subunit which is identical to enzyme [Chatterjee 2006]
Molecular weight in Synechocystis sp.: 50000 Da (x * 50000 + x * 65000, recombinant enzyme form 1, SDS-PAGE) [Chatterjee 2004]; 50000 Da (x * 50000 + x * 65000, recombinant enzyme form 2, SDS-PAGE) [Chatterjee 2004]; 65000 Da (x * 50000 + x * 65000, recombinant enzyme form 1, SDS-PAGE) [Chatterjee 2004]; 65000 Da (x * 50000 + x * 65000, recombinant enzyme form 2, SDS-PAGE) [Chatterjee 2004]; 180000 Da (about, recombinant enzyme form 2, gel filtration) [Chatterjee 2004]; 200000 Da (about, recombinant enzyme form 1, gel filtration) [Chatterjee 2004]; 60100 Da (x * 65000, MALDI-TOF, x * 60100, calculated for acetolactate synthase large subunit which is identical to enzyme) [Chatterjee 2006]; 65000 Da (x * 65000, MALDI-TOF, x * 60100, calculated for acetolactate synthase large subunit which is identical to enzyme) [Chatterjee 2006]
pH optimum in Synechocystis sp.: 7.5 [Chatterjee 2004]
pI in Synechocystis sp.: 7.5 (isoelectric focusing) [Chatterjee 2006]
Cloning in Synechocystis sp.: enzyme is encoded by sll1722, an unassigned open reading frame, phylogenetic analysis, subcloning and overexpression in Escherichia coli strains DH5alpha and BL21(DE3) in inclusion bodies [Chatterjee 2004]
Purification in Synechocystis sp.: recombinant, solubilized and refolded enzyme from Escherichia coli strain BL21(DE3) and native enzyme by ion exchange chromatography and gel filtration [Chatterjee 2004]
Renaturation in Synechocystis sp.: solubilization and recvery of about 90% of the recombinant enzyme from inclusion bodies by 8 M urea, refolding in 20 mM Tris-HCl, pH 7.6, 0.5 M NaCl, and 10 mM 2-mercaptoethanol [Chatterjee 2004]
Names used in Synechocystis sp.: L-myo-inositol 1-phosphate synthase [Chatterjee 2004]; MIPS [Chatterjee 2004]; sll1981 [Chatterjee 2006]

Protein in Mycobacterium tuberculosis: studied in [Norman 2002, Ju 2004b, Li 2007, Reynolds 2009, Huang 2015]
Reaction and mechanism in Mycobacterium tuberculosis: D-glucose 6-phosphate = 1D-myo-inositol 3-phosphate (catalytic reaction mechanism, induced-fit active site formation by substrate binding) [Ju 2004b]
Natural substrates and products in Mycobacterium tuberculosis: D-glucose 6-phosphate -> 1D-myo-inositol 3-phosphate (the enzyme is involved in phospholipid biosynthesis and is the key enzyme in regulation of the pathway catalyzing the rate limiting step, overview) [Ju 2004b]; inositol phosphates are involved in several signal transduction pathways [Ju 2004b]; D-Glucose 6-phosphate -> L-myo-Inositol 1-phosphate [Huang 2015]
Substrates and products in Mycobacterium tuberculosis: D-glucose 6-phosphate -> 1D-inositol 3-phosphate (key enzyme in inositol biosynthesis, rate-limiting step) [Norman 2002]; D-glucose 6-phosphate -> 1D-myo-inositol 3-phosphate (reaction includes 3 partial reactions with enzyme-bound intermediates, dependent on NAD+) [Ju 2004b]; D-Glucose 6-phosphate -> L-myo-Inositol 1-phosphate [Reynolds 2009]
Cofactors in Mycobacterium tuberculosis: NAD+ [Norman 2002, Reynolds 2009]; NAD+ (dependent on) [Ju 2004b]; NAD+ (required) [Huang 2015]
Metals and ions in Mycobacterium tuberculosis: Zn2+ (enzyme contains Zn2+. The nicotinamide moiety of the NAD+ cofactor is in the syn conformation about the N-glycosidic bond and is held there by coordination with the Zn2+ ion. N233, D235 and D310 provide ligands to a water molecule that coordinates the zinc ion) [Norman 2002]; NH4+ (strong activation) [Ju 2004b]; Zn2+ (required) [Huang 2015]
Function in Mycobacterium tuberculosis: malfunction (the inositol 3-phosphate synthase-deficient mutant is not virulent in mice and loses viability in macrophages) [Reynolds 2009]
Variants in Mycobacterium tuberculosis: significant reduction of enzyme expression by use of phosphorothioate-modified antisense oligodeoxyribonucleotides. Treatment results in reduced level of mycothiol and the proliferation of Mycobacterium tuberculosis, enhanced susceptibility to antibiotics isoniazid, vancomycin and rifampin and decreased tolerance to H2O2 [Li 2007]
Subunits in Mycobacterium tuberculosis: the protomer contains 2 domains, a Rossman fold with a C-terminal extension D1a, and a domain involving tetramerization D1b [Ju 2004b]; tetramer (homotetramer formed by dimerization of dimers) [Ju 2004b]; homotrimer (3 * 41000, Halo-tagged protein, SDS-PAGE) [Huang 2015]
Molecular weight in Mycobacterium tuberculosis: 140000 Da (gel filtration) [Huang 2015]
Crystal structure in Mycobacterium tuberculosis: hanging-drop vapour-diffusion method, crystal structure of native and selenomethionine-bound enzyme at 1.95 resolution, bound to the cofactor NAD+ [Norman 2002]
Cloning in Mycobacterium tuberculosis: expressed in Escherichia coli BL21(DE3) cells and Mycobacterium smegmatis strain mc24517 [Huang 2015]
Purification in Mycobacterium tuberculosis: IMAC column chromatography and DEAE column chromatography [Huang 2015]
Names used in Mycobacterium tuberculosis: tbINO [Norman 2002]; 1D-myo-inositol 3-phosphate synthase [Ju 2004b]; MIP synthase [Ju 2004b]; Ino1p [Reynolds 2009]; inositol 3-phosphate synthase [Reynolds 2009]; MIPS [Huang 2015]; Myo-inositol-1-phosphate synthase [Huang 2015]

Protein in Phaseolus vulgaris: studied in [Majumder 1997, Abid 2009]; two enzyme forms: MW 33000 and MW 56000. Its expression is temporally and spatially regulated [Dean Johnson 1996]
Natural substrates and products in Phaseolus vulgaris: D-Glucose 6-phosphate -> ? (the enzyme catalyzes the first committed step in the production of all inositol containing compounds, including phospholipids) [Majumder 1997]
Substrates and products in Phaseolus vulgaris: D-Glucose 6-phosphate -> L-myo-Inositol 1-phosphate [Majumder 1997, Dean Johnson 1996, Abid 2009]
Cofactors in Phaseolus vulgaris: NAD+ [Abid 2009]
Function in Phaseolus vulgaris: physiological function (MIPS is a pivotal biosynthetic enzyme in the myo-inositol pathway, including the synthesis of phytic acid) [Abid 2009]
Localisation in Phaseolus vulgaris: chloroplast [Majumder 1997]; chloroplast (MW 33000 enzyme form, thylakoid membrane of fractionated leaf chloroplasts) [Dean Johnson 1996]; cytosol [Abid 2009]
Source tissue in Phaseolus vulgaris: embryo (globular stage) [Dean Johnson 1996]; embryo (MW 33000 enzyme form) [Dean Johnson 1996]; embryo (cotyledonary phase , MW 56000 enzyme form) [Dean Johnson 1996]; root (mature, MW 33000 enzyme form) [Dean Johnson 1996]; root (young, MW 56000 enzyme form) [Dean Johnson 1996]; seedling (green cotyledons, MW 33000 enzyme form) [Dean Johnson 1996]; cotyledon [Abid 2009]; embryo [Abid 2009]; leaf [Abid 2009]; root [Abid 2009]
Subunits in Phaseolus vulgaris: x * 56529, calculation from nucleotide sequence [Majumder 1997]; two enzyme forms: MW 33000 and MW 56000 determined by SDS-PAGE. Its expression is temporally and spatially regulated [Dean Johnson 1996]
Molecular weight in Phaseolus vulgaris: 56529 Da (x * 56529, calculation from nucleotide sequence) [Majumder 1997]
Purification in Phaseolus vulgaris: partial [Dean Johnson 1996]
Names used in Phaseolus vulgaris: MIPS [Abid 2009]; myo-inositol phosphate synthase [Abid 2009]

Protein in Cicer arietinum: B6SBM1, B6SBM2 (B6SBM1: isozyme MIPS1; cultivar BGD72; B6SBM2: isozyme MIPS2; cultivar BGD72) [Kaur 2008]; B6SBM1, B6SBM2 [Kaur 2013]
Substrates and products in Cicer arietinum: D-Glucose 6-phosphate -> L-myo-Inositol 1-phosphate [Kaur 2008]
Cofactors in Cicer arietinum: NAD+ [Kaur 2008]
KM in Cicer arietinum: 2.63 mM for D-glucose 6-phosphate (isozyme MIPS1) [Kaur 2008]; 2.7 mM for D-glucose 6-phosphate (isozyme MIPS2) [Kaur 2008]
Function in Cicer arietinum: malfunction (transgenic expression of CaMIPS2 in Arabidopsis enhances tolerance to salinity and dehydration stress) [Kaur 2013]; malfunction (transgenic expression of isoenzyme CaMIPS1 in Arabidopsis improves tolerance to salinity and dehydration stress but not as strong as transgenic expression of isoenzyme CaMIPS2) [Kaur 2013]; physiological function (isoenzyme CaMIPS1 and CaMIPS2 are successfully complemented and shown to repair the defect of seedling growth and altered seed phenotype of Atmips1 mutant) [Kaur 2013]
Expression in Cicer arietinum: up-regulated (CaMIPS2 is an early dehydration-responsive gene and is also rapidly induced by exogenous ABA application) [Kaur 2013]
Source tissue in Cicer arietinum: flower [Kaur 2008]; leaf [Kaur 2008]; isozyme MIPS1 is not expressed in seeds [Kaur 2008]; root [Kaur 2008]; seed [Kaur 2008, Kaur 2013]; shoot [Kaur 2008]
pH optimum in Cicer arietinum: 7.5 [Kaur 2008]
Temperature optimum in Cicer arietinum: 35 °C [Kaur 2008]
Cloning in Cicer arietinum: expressed in Schizosaccharomyces pombe [Kaur 2008]
Purification in Cicer arietinum: DEAE-Sephacel column chromatography and Superose 12 gel filtration [Kaur 2008]
Names used in Cicer arietinum: L-myo-inositol 1-phosphate synthase [Kaur 2008]; MIPS1 (isoyzme) [Kaur 2008]; MIPS2 (isozyme) [Kaur 2008]; CaMIPS1 [Kaur 2013]; CaMIPS2 [Kaur 2013]

Protein in Oreochromis niloticus: LOC100704062 (I3IXX3) [Kalujnaia 2016]
Natural substrates and products in Oreochromis niloticus: D-Glucose 6-phosphate -> L-myo-Inositol 1-phosphate [Kalujnaia 2016]; D-glucose 6-phosphate -> 1D-myo-inositol 3-phosphate [Kalujnaia 2016]
Cofactors in Oreochromis niloticus: NAD+ (required) [Kalujnaia 2016]
Expression in Oreochromis niloticus: up-regulated (seawater acclimation results in large (6-32fold) increases in mRNA expression) [Kalujnaia 2016]
Source tissue in Oreochromis niloticus: brain [Kalujnaia 2016]; esophagus [Kalujnaia 2016]; eye [Kalujnaia 2016]; fin [Kalujnaia 2016]; gill [Kalujnaia 2016]; heart [Kalujnaia 2016]; intestine [Kalujnaia 2016]; liver [Kalujnaia 2016]; muscle [Kalujnaia 2016]; oocyte [Kalujnaia 2016]; skin [Kalujnaia 2016]; spleen [Kalujnaia 2016]; stomach [Kalujnaia 2016]
Subunits in Oreochromis niloticus: x * 67000, calculated from amino acid sequence [Kalujnaia 2016]; x * 60600, calculated from amino acid sequence [Kalujnaia 2016]
Names used in Oreochromis niloticus: MIPS [Kalujnaia 2016]; myo-D-inositol 3-phosphate synthase [Kalujnaia 2016]

Protein in Neurospora crassa: studied in [Brunner A.L.; Pina 1972, Pina 1975, Sherman 1981, Escamilla 1982, Majumder 1997]
Reaction and mechanism in Neurospora crassa: D-glucose 6-phosphate = 1D-myo-inositol 3-phosphate (it is possible that the enzyme has an aldol step in the enzymatic pathway which is of neither classical aldolase type) [Sherman 1981]
Natural substrates and products in Neurospora crassa: D-Glucose 6-phosphate -> ? (the enzyme catalyzes the first committed step in the production of all inositol containing compounds, including phospholipids) [Majumder 1997]
Substrates and products in Neurospora crassa: D-Glucose 6-phosphate -> L-myo-Inositol 1-phosphate [Brunner A.L.; Pina 1972, Pina 1975, Sherman 1981, Escamilla 1982, Majumder 1997]
Cofactors in Neurospora crassa: NAD+ (different proportions of an NAD+-independent activity can be obtained depending on the conditions of extraction and dialysis) [Brunner A.L.; Pina 1972]; NAD+ (absolute requirement for NAD+) [Brunner A.L.; Pina 1972, Pina 1975]
Metals and ions in Neurospora crassa: K+ (optimal stimulation at 50 mM) [Escamilla 1982]
Activators (+) in Neurospora crassa: NH4+ (optimal stimulation at 10 mM (NH4)2SO4) [Escamilla 1982]
Inhibitors (-) in Neurospora crassa: diphosphate (inhibition occurs only in the presence of NH4+. Inhibition is pH-dependent. The inhibition of enzyme activity by diphosphate, at pH 7.7, is reversed in decreasing order of effectiveness by Mn2+, Fe3+, Mg2+, Co2+, Cu2+, Ca2+, Ba2+ and Zn2+) [Pina 1975]; EDTA [Sherman 1981]; Mg2+ (inhibitory only at nonphysiological concentrations) [Escamilla 1982]; Mn2+ (inhibitory only at nonphysiological concentrations) [Escamilla 1982]
Source tissue in Neurospora crassa: mycelium [Pina 1975]
Subunits in Neurospora crassa: hexamer (6 * 59000, SDS-PAGE) [Escamilla 1982]; tetramer (4 * 65000) [Majumder 1997]
Molecular weight in Neurospora crassa: 59000 Da (6 * 59000, SDS-PAGE) [Escamilla 1982]; 345000 Da (gel filtration, sucrose density gradient centrifugation) [Escamilla 1982]; 65000 Da (4 * 65000) [Majumder 1997]; 260000 Da [Majumder 1997]
pH optimum in Neurospora crassa: 7.7 [Majumder 1997]
Purification in Neurospora crassa: partial [Brunner A.L.; Pina 1972]

Protein in Drosophila melanogaster: studied in [Park 2004]
Substrates and products in Drosophila melanogaster: D-glucose 6-phosphate -> 1D-myo-inositol 3-phosphate [Park 2004]
Cofactors in Drosophila melanogaster: NAD+ (required) [Park 2004]
KM in Drosophila melanogaster: dissociation constants [Park 2004]; 0.42 mM for NAD+ (pH 7.5, 37°C, 7.5, recombinant enzyme) [Park 2004]; 3.5 mM for D-glucose 6-phosphate (pH 7.5, 37°C, 7.5, recombinant enzyme) [Park 2004]
Subunits in Drosophila melanogaster: tetramer (4 * 62000, SDS-PAGE) [Park 2004]
Molecular weight in Drosophila melanogaster: 62000 Da (4 * 62000, SDS-PAGE) [Park 2004]; 271000 Da (approximately, recombinant enzyme, gel filtration) [Park 2004]
pH optimum in Drosophila melanogaster: 7.5 (recombinant enzyme) [Park 2004]
pH range in Drosophila melanogaster: 5-10 (34% of maximal activity at pH 9.0, low activity below pH 5.0, inactive above pH 11.0) [Park 2004]
Temperature optimum in Drosophila melanogaster: 40 °C (recombinant enzyme) [Park 2004]
Temperature range in Drosophila melanogaster: 20-50 °C (increasing activity from 20°C to 40 °C, rapid loss of 60% activity at 50°C, inactive at 60°C) [Park 2004]
Thermal stability in Drosophila melanogaster: 50 °C (rapid loss of 60% activity) [Park 2004]; 60 °C (complete loss of activity after 5 min) [Park 2004]
Stability in Drosophila melanogaster: 20% v/v glycerol, 2 mM PMSF, and 1 mM E-64 stabilize the native and the recombinant enzyme [Park 2004]
Storage in Drosophila melanogaster: -20°C, purified recombinant enzyme, 20% v/v glycerol, completely stable for several weeks [Park 2004]
Cloning in Drosophila melanogaster: DNA sequence determination and analysis, expression of His-tagged INOS in Escherichia coli strain BL21(DE3) [Park 2004]
Purification in Drosophila melanogaster: recombinant His-tagged INOS from Escherichia coli strain BL21(DE3) by nickel affinity chromatography [Park 2004]
Names used in Drosophila melanogaster: iNOS [Park 2004]; Myo-inositol-1-phosphate synthase [Park 2004]

References:
[Sherman 1969] Sherman, W.R.; Stewart, M.A.; Zinbo, M. Mass spectrometric study on the mechanism of D-glucose 6-phosphate-L-myo-inositol 1-phosphate cyclase (1969), J. Biol. Chem., 244, 5703-5708.
[Brunner A.L.; Pina 1972] Brunner A.L.; Pina, M.Z.; Chagoya de Sanchez, V.; Pina, E. Effect of (NH4)2SO4 and glycerol on the preservation of the "NAD+-independent" activity of D-glucose-6-phosphate,L-myo-inositol-1-phosphate cycloaldolase from Neurospora crassa (1972), Arch. Biochem. Biophys., 150, 32-37.
[Pina 1975] Pina, M.Z.; Brunner, A.; Chagoya de Sanchez, V.; Pina, E. The regulation of myo-inositol-1-phosphate-synthase activity from Neurospora crassa by pyrophosphate and some cations (1975), Biochim. Biophys. Acta, 384, 501-507.
[Mauck 1980] Mauck, L.A.; Wong, Y.H.; Sherman, W.R. L-myo-Inositol-1-phosphate synthase from bovine testis: purification to homogeneity and partial characterization (1980), Biochemistry, 19, 3623-3629.
[Sherman 1981] Sherman, W.R.; Loewus, M.W.; Pina, M.Z.; Wong, Y.H.H. Studies on myo-inositol-1-phosphate synthase from Lilium longiflorum pollen, Neurospora crassa and bovine testis. Further evidence that a classical aldolase step is not utilized (1981), Biochim. Biophys. Acta, 660, 299-305.
[Escamilla 1982] Escamilla, J.E.; Contreras, M.; Martinez, A.; Zentella-Pina, M. L-Myoinositol-1-phosphate synthase from Neurospora crassa: purification to homogeneity and partial characterization (1982), Arch. Biochem. Biophys., 218, 275-285.
[Wong 1982] Wong, Y.H.H.; Mauck, L.A.; Sherman, W.R. L-myo-Inositol-1-phosphate synthase from bovine testis (1982), Methods Enzymol., 90, 309-314.
[Wong 1985] Wong, Y.H.H.; Sherman, W.R. Anomeric and other substrate specificity studies with myo-inositol-1-P synthase (1985), J. Biol. Chem., 260, 11083-11090.
[RayChaudhuri 1997] RayChaudhuri, A.; Hait, N.C.; das Gupta, S.; Bhaduri, T.J.; Deb, R.; Majumder, A.L. L-myo-Inositol 1-phosphate synthase from plant sources (1997), Plant Physiol., 115, 727-736.
[Majumder 1997] Majumder, A.L.; Johnson, M.D.; Henry, S.A. 1L-myo-Inositol-1-phosphate synthase (1997), Biochim. Biophys. Acta, 1348, 245-256.
[Dean Johnson 1996] Dean Johnson, M.; Wang, X. Differentially expressed forms of 1-L-myo-inositol-1-phosphate synthase (EC 5.5.1.4) in Phaseolus vulgaris (1996), J. Biol. Chem., 271, 17215-17218.
[Loewus 1980b] Loewus, M.W.; Loewus, F.A.; Brillinger, G.U.; Otsuka, H.; Floss, H.G. Stereochemistry, of the myo-inositol-1-phosphate synthase reaction (1980), J. Biol. Chem., 255, 11710-11712.
[Norman 2002] Norman, R.A.; McAlister, M.S.; Murray-Rust, J.; Movahedzadeh, F.; Stoker, N.G.; McDonald, N.Q. Crystal structure of inositol 1-phosphate synthase from Mycobacterium tuberculosis, a key enzyme in phosphatidylinositol synthesis (2002), Structure, 10, 393-402.
[Majee 2004] Majee, M.; Maitra, S.; Ghosh Dastidar, K.; Pattnaik, S.; Chatterjee, A.; Hait, N.C.; Das, K.P.; Majumder, A.L. A novel salt-tolerant L-myo-inositol 1-phosphate synthase from Porteresia coarctata (Roxb.)Tateoka, a halophytic wild rice Molecular cloning, bacterial overexpression, characterization and functional introgression into tobacco conferring salt-tolerance phenotype (2004), J. Biol. Chem., 279, 28539-28552.
[Ju 2004b] Ju, S.; Greenberg, M.L. 1D-myo-inositol 3-phosphate synthase: conservation, regulation, and putative target of mood stabilizers (2004), Clin. Neurosci. Res., 4, 181-187.
[Park 2004] Park, S.H.; Kim, J.I. Characterization of recombinant Drosophila melanogaster myo-inositol-1-phosphate synthase expressed in Escherichia coli (2004), J. Microbiol., 42, 20-24.
[Chatterjee 2004] Chatterjee, A.; Majee, M.; Ghosh, S.; Majumder, A.L. sll1722, an unassigned open reading frame of Synechocystis PCC 6803, codes for L-myo-inositol 1-phosphate synthase (2004), Planta, 218, 989-998.
[Chatterjee 2006] Chatterjee, A.; Dastidar, K.G.; Maitra, S.; Das-Chatterjee, A.; Dihazi, H.; Eschrich, K.; Majumder, A.L. sll1981, an acetolactate synthase homologue of Synechocystis sp. PCC6803, functions as L-myo-inositol 1-phosphate synthase (2006), Planta, 224, 367-379.
[Das-Chatterjee 2006] Das-Chatterjee, A.; Goswami, L.; Maitra, S.; Dastidar, K.G.; Ray, S.; Majumder, A.L. Introgression of a novel salt-tolerant L-myo-inositol 1-phosphate synthase from Porteresia coarctata (Roxb.) Tateoka (PcINO1) confers salt tolerance to evolutionary diverse organisms (2006), FEBS Lett., 580, 3980-3988.
[Li 2007] Li, Y.; Chen, Z.; Li, X.; Zhang, H.; Huang, Q.; Zhang, Y.; Xu, S. Inositol-1-phosphate synthetase mRNA as a new target for antisense inhibition of Mycobacterium tuberculosis (2007), J. Biotechnol., 128, 726-734.
[Ghosh Dastidar 2006] Ghosh Dastidar, K.; Maitra, S.; Goswami, L.; Roy, D.; Das, K.P.; Majumder, A.L. An insight into the molecular basis of salt tolerance of L-myo-inositol 1-P synthase (PcINO1) from Porteresia coarctata (Roxb.) Tateoka, a halophytic wild rice (2006), Plant Physiol., 140, 1279-1296.
[Kaur 2008] Kaur, H.; Shukla, R.K.; Yadav, G.; Chattopadhyay, D.; Majee, M. Two divergent genes encoding L-myo-inositol 1-phosphate synthase1 (CaMIPS1) and 2 (CaMIPS2) are differentially expressed in chickpea (2008), Plant Cell Environ., 31, 1701-1716.
[Abid 2009] Abid, G.; Silue, S.; Muhovski, Y.; Jacquemin, J.M.; Toussaint, A.; Baudoin, J.P. Role of myo-inositol phosphate synthase and sucrose synthase genes in plant seed development (2009), Gene, 439, 1-10.
[Reynolds 2009] Reynolds, T.B. Strategies for acquiring the phospholipid metabolite inositol in pathogenic bacteria, fungi and protozoa: making it and taking it (2009), Microbiology, 155, 1386-1396.
[Wongkaew 2009] Wongkaew, A.; Nakasathien, S.; Srinives, P. Isolation and characterization of D-myo-inositol-3-phosphate synthase from mungbean (Vigna radiata) (2009), Plant Mol. Biol. Rep., 28, 122-127.
[Ray 2010] Ray, S.; Patra, B.; Das-Chatterjee, A.; Ganguli, A.; Majumder, A.L. Identification and organization of chloroplastic and cytosolic L-myo-inositol 1-phosphate synthase coding gene(s) in Oryza sativa: comparison with the wild halophytic rice, Porteresia coarctata (2010), Planta, 231, 1211-1227.
[Kaur 2013] Kaur, H.; Verma, P.; Petla, B.P.; Rao, V.; Saxena, S.C.; Majee, M. Ectopic expression of the ABA-inducible dehydration-responsive chickpea L-myo-inositol 1-phosphate synthase 2 (CaMIPS2) in Arabidopsis enhances tolerance to salinity and dehydration stress (2013), Planta, 237, 321-335.
[Kalujnaia 2016] Kalujnaia, S.; Hazon, N.; Cramb, G. Myo-inositol phosphate synthase expression in the European eel (Anguilla anguilla) and Nile tilapia (Oreochromis niloticus) effect of seawater acclimation (2016), Am. J. Physiol. Regul. Integr. Comp. Physiol., 311, R287-R298 .
[Hazra 2016] Hazra, A.; Nandy Datta, P. Myo-inositol 1-phosphate synthase - The chosen path of evolution (2016), Biotechnologia, 97, 95-108 .
[Huang 2015] Huang, X.; Hernick, M. Recombinant expression of a functional myo-inositol-1-phosphate synthase (MIPS) in Mycobacterium smegmatis (2015), Protein J., 34, 380-390 .